Pathway figure: Molecular model of FMRP-mediated regulation in GSCs
Paper: FMRP modulates the Wnt signalling pathway in glioblastoma. Giorgia Pedini, et al. Cell Death Dis. 2022 Aug;13(8):719. PMC9388540, F6
Candidate Homo sapiens genes, from OCR of the figure and alias matching: WNT5B, CTNNB1, GSK3B, ETS1

Caption: FMRP is upregulated in GSCs and regulates the expression of WNT5B and CTNNB1 mRNAs, pivotal in stem cells maintenance. Increased levels of FMRP lead to the aberrant activation of the WNT canonical and non-canonical signalling pathways affecting the transcription of genes related to cell proliferation.
